Chm (MGI:MGI:892979)
Organism: Mus musculus
Type: Gene Ontology causal activity model

Annotated activities:
- Chm acts causally upstream of or within blood vessel development (occurs in extraembryonic vascular system) [mutant phenotype: PMID 15242790]